Pathway: peptidoglycan biosynthesis
Organism: Shigella flexneri serotype 5b (strain 8401)

Class: Cell wall biogenesis

Member: Phospho-N-acetylmuramoyl-pentapeptide-transferase, gene mraY (SFV_0080), UniProt Q0T8B0, EC 2.7.8.13
  UDP-N-acetyl-alpha-D-muramoyl-L-alanyl-gamma-D-glutamyl-meso-2,6-diaminopimeloyl-D-alanyl-D-alanine + di-trans,octa-cis-undecaprenyl phosphate = di-trans,octa-cis-undecaprenyl diphospho-N-acetyl-alpha-D-muramoyl-L-alanyl-D-glutamyl-meso-2,6-diaminopimeloyl-D-alanyl-D-alanine + UMP [RHEA:28386]
  Cofactors: Mg(2+)
  Location: Cell inner membrane; Multi-pass membrane protein
  Function: Catalyzes the initial step of the lipid cycle reactions in the biosynthesis of the cell wall peptidoglycan: transfers peptidoglycan precursor phospho-MurNAc-pentapeptide from UDP-MurNAc-pentapeptide onto the lipid carrier undecaprenyl phosphate, yielding undecaprenyl-pyrophosphoryl-MurNAc-pentapeptide, known as lipid I.
  Evidence for the pathway: by sequence model
Member: UDP-N-acetylglucosamine 1-carboxyvinyltransferase, gene murA (SFV_3219), UniProt Q0T095, EC 2.5.1.7
  phosphoenolpyruvate + UDP-N-acetyl-alpha-D-glucosamine = UDP-N-acetyl-3-O-(1-carboxyvinyl)-alpha-D-glucosamine + phosphate [RHEA:18681]
  Location: Cytoplasm
  Function: Cell wall formation. Adds enolpyruvyl to UDP-N-acetylglucosamine.
  Evidence for the pathway: by sequence model
Member: UDP-N-acetylmuramate--L-alanine ligase, gene murC (SFV_0084), UniProt Q0T8A6, EC 6.3.2.8
  UDP-N-acetyl-alpha-D-muramate + L-alanine + ATP = UDP-N-acetyl-alpha-D-muramoyl-L-alanine + ADP + phosphate + H(+) [RHEA:23372]
  Location: Cytoplasm
  Evidence for the pathway: by sequence model
Member: UDP-N-acetylglucosamine--N-acetylmuramyl-(pentapeptide) pyrophosphoryl-undecaprenol N-acetylglucosamine transferase, gene murG (SFV_0083), UniProt Q0T8A7, EC 2.4.1.227
  di-trans,octa-cis-undecaprenyl diphospho-N-acetyl-alpha-D-muramoyl-L-alanyl-D-glutamyl-meso-2,6-diaminopimeloyl-D-alanyl-D-alanine + UDP-N-acetyl-alpha-D-glucosamine = di-trans,octa-cis-undecaprenyl diphospho-[N-acetyl-alpha-D-glucosaminyl-(1->4)]-N-acetyl-alpha-D-muramoyl-L-alanyl-D-glutamyl-meso-2,6-diaminopimeloyl-D-alanyl-D-alanine + UDP + H(+) [RHEA:31227]
  Location: Cell inner membrane; Peripheral membrane protein; Cytoplasmic side
  Function: Cell wall formation. Catalyzes the transfer of a GlcNAc subunit on undecaprenyl-pyrophosphoryl-MurNAc-pentapeptide (lipid intermediate I) to form undecaprenyl-pyrophosphoryl-MurNAc-(pentapeptide)GlcNAc (lipid intermediate II).
  Evidence for the pathway: by sequence model
Member: Glutamate racemase, gene murI (SFV_4040), UniProt Q0SY24, EC 5.1.1.3
  L-glutamate = D-glutamate [RHEA:12813]
  Evidence for the pathway: by sequence model
